Operon: nfeR
Species: Escherichia coli K-12 MG1655
Database: RegulonDB 14.5
Location: 3216779-3217402, forward strand
Promoter sequences: the transcription start is the capital letter

Genes in order:
1. nfeR (b3071): DNA-binding transcriptional repressor NfeR

Transcription units:
- nfeR, from promoter nfeRp, start -26 from nfeR, sequence cacgtttaaaaatcatttttacacttgcaagaacgctcatatcagatataaattagatatAtctaattaagcaaaaggagg; activated by FNR; repressed by NfeR. Weak evidence, PMID 34220787.
